MNXR131618: corrinoid adenosyltransferase

Reaction: UTP + Cbl = Uridinylcobalamin + triphosphate
Not balanced or not checked.
Compounds:
- UTP (MNXM1101474; chebi:46398), C9H11N2O15P3, charge -4, SMILES O=C1C=CN([C@@H]2O[C@H](COP(=O)([O-])OP(=O)([O-])OP(=O)([O-])[O-])[C@@H](O)[C@H]2O)C(=O)N1
- Cbl (MNXM1104756; seedM:cpd00635), C62H87CoN13O14P, charge -2, SMILES CC1=C(C)C=C2C(=C1)N1C=[N+]2[C@H]2O[C@H](CO)[C@@H](OP(=O)([O-])O[C@H](C)CNC(=O)CC[C@@]3(C)C4=C(C)C5=[N+]6C(=CC7=C(CCC(N)=O)[C@](C)(CC(N)=O)C8=C(C)C9=[N+]%10[C@@](C)([C@@H]([C@@H]3CC(N)=O)N4[Co-4]16%10N78)[C@@](C)(CC(N)=O)[C@@H]9CCC(N)=O)C(C)(C)[C@@H]5CCC(N)=O)[C@H]2O
- Uridinylcobalamin (MNXM169404; sabiorkM:28189)
- triphosphate (MNXM332; chebi:18036), O10P3, charge -5, SMILES O=P([O-])([O-])OP(=O)([O-])OP(=O)([O-])[O-]
EC numbers: 2.5.1.17 (corrinoid adenosyltransferase)

The same reaction in each source database:
- SABIO-RK 12942: UTP + Cob(I)alamin = Triphosphate + Uridinylcobalamin
